Relations of Homo sapiens beta-melibiose in HumanCyc, through Pathway Commons
The pairs below are inferred automatically from reactions and complexes. Any citations are for those, not for the pair itself.

beta-melibiose is used to produce D-galactopyranose; D-glucopyranose.